Organism: Homo sapiens
Source: UniProt family, family

Members (2):
- SYNJ1, SYNJ2

Category: Synaptojanin family; Inositol 1,4,5-trisphosphate 5-phosphatase